MNXR173007: reaction in the MetaNetX namespace

Reaction: adenosine 3',5'-bisphosphate + H(+) + 17beta-estradiol 17-sulfate = 3'-phosphoadenylyl sulfate + 17beta-estradiol
Mass and charge balanced.
Compounds:
- adenosine 3',5'-bisphosphate (MNXM1103458; chebi:58343), C10H11N5O10P2, charge -4, SMILES NC1=NC=NC2=C1N=CN2[C@@H]1O[C@H](COP(=O)([O-])[O-])[C@@H](OP(=O)([O-])[O-])[C@H]1O
- H(+) (MNXM1; mnx:PROTON), H, charge 1, SMILES [H+]
- 17beta-estradiol 17-sulfate (MNXM819805; chebi:190469), C18H23O5S, charge -1, SMILES C[C@]12CC[C@@H]3C4=CC=C(O)C=C4CC[C@H]3[C@@H]1CC[C@@H]2OS(=O)(=O)[O-]
- 3'-phosphoadenylyl sulfate (MNXM1104555; chebi:58339), C10H11N5O13P2S, charge -4, SMILES NC1=NC=NC2=C1N=CN2[C@@H]1O[C@H](COP(=O)([O-])OS(=O)(=O)[O-])[C@@H](OP(=O)([O-])[O-])[C@H]1O
- 17beta-estradiol (MNXM733896; chebi:16469), C18H24O2, charge 0, SMILES C[C@]12CC[C@@H]3C4=CC=C(O)C=C4CC[C@H]3[C@@H]1CC[C@@H]2O
EC numbers: 2.8.2

The same reaction in each source database:
- SABIO-RK 15236: 3'-Phosphoadenylyl sulfate + Estradiol-17beta = Adenosine 3',5'-bisphosphate + Estradiol 17-sulfate
